RHEA:87919: quercetin + ATP + H2O = quercetin 4'-O-phosphate + AMP + phosphate + 3 H(+)

Participants:
- quercetin [quercetin-7-olate]: CHEBI:57694; formula C15H9O7, charge -1; SMILES O=c1c(O)c(-c2ccc(O)c(O)c2)oc2cc([O-])cc(O)c12
- ATP [ATP(4−)]: CHEBI:30616; formula C10H12N5O13P3, charge -4; SMILES Nc1ncnc2c1ncn2[C@@H]1O[C@H](COP(=O)([O-])OP(=O)([O-])OP(=O)([O-])[O-])[C@@H](O)[C@H]1O
- H2O [water]: CHEBI:15377; formula H2O, charge 0; SMILES O
- quercetin 4'-O-phosphate [quercetin 4'-O-phosphate(4-)]: CHEBI:747510; formula C15H7O10P, charge -4
- AMP [adenosine 5'-monophosphate(2−)]: CHEBI:456215; formula C10H12N5O7P, charge -2; SMILES Nc1ncnc2c1ncn2[C@@H]1O[C@H](COP(=O)([O-])[O-])[C@@H](O)[C@H]1O
- phosphate [hydrogenphosphate]: CHEBI:43474; formula HO4P, charge -2; SMILES O=P([O-])([O-])O
- 3 x H(+) [hydron]: CHEBI:15378; formula H, charge 1; SMILES [H+]
Status: approved, chemically balanced.
Cross-references: MetaCyc RXN-25715
Comment: Published in: Hsu, C., Tsai, H.Y., Chen, S.D., Chang, C.F. and Su, N.W. Molecular insights into a promiscuous dikinase catalyzing monophosphorylation of structurally diverse natural polyphenols. ACS Catalysis 15 (2025) 13179–13191. DOI:10.1021/acscatal.5c03147

Literature: PMID:36084586
